Tetradecanoylphorbol Acetate (part 7 of 18)
Oryctolagus cuniculus, Comparative Toxicogenomics Database, MeSH D013755

- [Tetradecanoylphorbol Acetate co-treated with Ionomycin] results in increased expression of GEMIN5 mRNA (PMID 25613284)
- [Tetradecanoylphorbol Acetate co-treated with Ionomycin] affects the expression of GEMIN6 mRNA (PMID 25613284)
- [Tetradecanoylphorbol Acetate co-treated with Ionomycin] results in increased expression of GFM2 mRNA (PMID 25613284)
- [Tetradecanoylphorbol Acetate co-treated with Ionomycin] results in increased expression of GFOD1 mRNA (PMID 25613284)
- [Tetradecanoylphorbol Acetate co-treated with Ionomycin] results in increased expression of GFOD2 mRNA (PMID 25613284)
- [Tetradecanoylphorbol Acetate co-treated with Ionomycin] results in decreased expression of GFRA3 mRNA (PMID 25613284)
- [Tetradecanoylphorbol Acetate co-treated with Ionomycin] results in decreased expression of GFRA4 mRNA (PMID 25613284)
- [Tetradecanoylphorbol Acetate co-treated with Ionomycin] results in decreased expression of GGA2 mRNA (PMID 25613284)
- [Tetradecanoylphorbol Acetate co-treated with Ionomycin] results in decreased expression of GGH mRNA (PMID 25613284)
- [Tetradecanoylphorbol Acetate co-treated with Ionomycin] results in decreased expression of GIGYF1 mRNA (PMID 25613284)
- [Tetradecanoylphorbol Acetate co-treated with Ionomycin] results in decreased expression of GIN1 mRNA (PMID 25613284)
- [Tetradecanoylphorbol Acetate co-treated with Ionomycin] results in increased expression of GINS1 mRNA (PMID 25613284)
- [Tetradecanoylphorbol Acetate co-treated with Ionomycin] results in increased expression of GINS3 mRNA (PMID 25613284)
- [Tetradecanoylphorbol Acetate co-treated with Ionomycin] results in increased expression of GINS4 mRNA (PMID 25613284)
- [Tetradecanoylphorbol Acetate co-treated with Ionomycin] results in decreased expression of GIT1 mRNA (PMID 25613284)
- [Tetradecanoylphorbol Acetate co-treated with Ionomycin] results in decreased expression of GIT2 mRNA (PMID 25613284)
- [Tetradecanoylphorbol Acetate co-treated with Ionomycin] results in increased expression of GJA1 mRNA (PMID 25613284)
- [Tetradecanoylphorbol Acetate co-treated with Ionomycin] results in increased expression of GJB2 mRNA (PMID 25613284)
- [Tetradecanoylphorbol Acetate co-treated with Ionomycin] results in decreased expression of GJB6 mRNA (PMID 25613284)
- [Tetradecanoylphorbol Acetate co-treated with Ionomycin] results in decreased expression of GKAP1 mRNA (PMID 25613284)
- [Tetradecanoylphorbol Acetate co-treated with Ionomycin] affects the expression of GLA mRNA (PMID 25613284)
- [Tetradecanoylphorbol Acetate co-treated with Ionomycin] results in decreased expression of GLB1 mRNA (PMID 25613284)
- [Tetradecanoylphorbol Acetate co-treated with Ionomycin] results in decreased expression of GLCCI1 mRNA (PMID 25613284)
- [Tetradecanoylphorbol Acetate co-treated with Ionomycin] results in decreased expression of GLIPR1 mRNA (PMID 25613284)
- [Tetradecanoylphorbol Acetate co-treated with Ionomycin] affects the expression of GLO1 mRNA (PMID 25613284)
- [Tetradecanoylphorbol Acetate co-treated with Ionomycin] results in increased expression of GLRX mRNA (PMID 25613284)
- [Tetradecanoylphorbol Acetate co-treated with Ionomycin] results in increased expression of GLRX2 mRNA (PMID 25613284)
- [Tetradecanoylphorbol Acetate co-treated with Ionomycin] results in increased expression of GLRX3 mRNA (PMID 25613284)
- [Tetradecanoylphorbol Acetate co-treated with Ionomycin] results in increased expression of GLS mRNA (PMID 25613284)
- [Tetradecanoylphorbol Acetate co-treated with Ionomycin] results in decreased expression of GLT8D1 mRNA (PMID 25613284)
- [Tetradecanoylphorbol Acetate co-treated with Ionomycin] results in decreased expression of GLTP mRNA (PMID 25613284)
- [Tetradecanoylphorbol Acetate co-treated with Ionomycin] results in decreased expression of GLUL mRNA (PMID 25613284)
- [Tetradecanoylphorbol Acetate co-treated with Ionomycin] results in decreased expression of GLYATL3 mRNA (PMID 25613284)
- [Tetradecanoylphorbol Acetate co-treated with Ionomycin] results in decreased expression of GLYCTK mRNA (PMID 25613284)
- [Tetradecanoylphorbol Acetate co-treated with Ionomycin] results in decreased expression of GMCL1 mRNA (PMID 25613284)
- [Tetradecanoylphorbol Acetate co-treated with Ionomycin] results in increased expression of GMDS mRNA (PMID 25613284)
- [Tetradecanoylphorbol Acetate co-treated with Ionomycin] results in decreased expression of GMIP mRNA (PMID 25613284)
- [Tetradecanoylphorbol Acetate co-treated with Ionomycin] results in increased expression of GMNN mRNA (PMID 25613284)
- [Tetradecanoylphorbol Acetate co-treated with Ionomycin] results in increased expression of GMPR mRNA (PMID 25613284)
- [Tetradecanoylphorbol Acetate co-treated with Ionomycin] results in increased expression of GMPS mRNA (PMID 25613284)
- [Tetradecanoylphorbol Acetate co-treated with Ionomycin] results in increased expression of GNA13 mRNA (PMID 25613284)
- [Tetradecanoylphorbol Acetate co-treated with Ionomycin] results in decreased expression of GNAI2 mRNA (PMID 25613284)
- [Tetradecanoylphorbol Acetate co-treated with Ionomycin] results in decreased expression of GNAO1 mRNA (PMID 25613284)
- [Tetradecanoylphorbol Acetate co-treated with Ionomycin] affects the expression of GNAQ mRNA (PMID 25613284)
- [Tetradecanoylphorbol Acetate co-treated with Ionomycin] results in decreased expression of GNB4 mRNA (PMID 25613284)
- [Tetradecanoylphorbol Acetate co-treated with Ionomycin] results in increased expression of GNG3 mRNA (PMID 25613284)
- [Tetradecanoylphorbol Acetate co-treated with Ionomycin] results in increased expression of GNL1 mRNA (PMID 25613284)
- [Tetradecanoylphorbol Acetate co-treated with Ionomycin] results in increased expression of GNL2 mRNA (PMID 25613284)
- [Tetradecanoylphorbol Acetate co-treated with Ionomycin] results in increased expression of GNL3 mRNA (PMID 25613284)
- [Tetradecanoylphorbol Acetate co-treated with Ionomycin] results in decreased expression of GNMT mRNA (PMID 25613284)
- [Tetradecanoylphorbol Acetate co-treated with Ionomycin] results in decreased expression of GNPDA1 mRNA (PMID 25613284)
- [Tetradecanoylphorbol Acetate co-treated with Ionomycin] affects the expression of GNS mRNA (PMID 25613284)
- [Tetradecanoylphorbol Acetate co-treated with Ionomycin] results in decreased expression of GOLGA7 mRNA (PMID 25613284)
- [Tetradecanoylphorbol Acetate co-treated with Ionomycin] results in increased expression of GOLIM4 mRNA (PMID 25613284)
- [Tetradecanoylphorbol Acetate co-treated with Ionomycin] results in decreased expression of GOLM2 mRNA (PMID 25613284)
- [Tetradecanoylphorbol Acetate co-treated with Ionomycin] results in decreased expression of GOLPH3L mRNA (PMID 25613284)
- [Tetradecanoylphorbol Acetate co-treated with Ionomycin] results in increased expression of GOLT1B mRNA (PMID 25613284)
- [Tetradecanoylphorbol Acetate co-treated with Ionomycin] results in increased expression of GORASP2 mRNA (PMID 25613284)
- [Tetradecanoylphorbol Acetate co-treated with Ionomycin] results in decreased expression of GOSR1 mRNA (PMID 25613284)
- [Tetradecanoylphorbol Acetate co-treated with Ionomycin] results in increased expression of GOT2 mRNA (PMID 25613284)
- [Tetradecanoylphorbol Acetate co-treated with Ionomycin] results in decreased expression of GP6 mRNA (PMID 25613284)
- [Tetradecanoylphorbol Acetate co-treated with Ionomycin] results in increased expression of GPALPP1 mRNA (PMID 25613284)
- [Tetradecanoylphorbol Acetate co-treated with Ionomycin] results in increased expression of GPAM mRNA (PMID 25613284)
- [Tetradecanoylphorbol Acetate co-treated with Ionomycin] results in decreased expression of GPAT4 mRNA (PMID 25613284)
- [Tetradecanoylphorbol Acetate co-treated with Ionomycin] affects the expression of GPATCH11 mRNA (PMID 25613284)
- [Tetradecanoylphorbol Acetate co-treated with Ionomycin] results in decreased expression of GPATCH3 mRNA (PMID 25613284)
- [Tetradecanoylphorbol Acetate co-treated with Ionomycin] results in decreased expression of GPCPD1 mRNA (PMID 25613284)
- [Tetradecanoylphorbol Acetate co-treated with Ionomycin] results in decreased expression of GPI mRNA (PMID 25613284)
- [Tetradecanoylphorbol Acetate co-treated with Ionomycin] results in increased expression of GPN1 mRNA (PMID 25613284)
- [Tetradecanoylphorbol Acetate co-treated with Ionomycin] results in increased expression of GPN2 mRNA (PMID 25613284)
- [Tetradecanoylphorbol Acetate co-treated with Ionomycin] results in increased expression of GPN3 mRNA (PMID 25613284)
- [Tetradecanoylphorbol Acetate co-treated with Ionomycin] affects the expression of GPR137B mRNA (PMID 25613284)
- [Tetradecanoylphorbol Acetate co-treated with Ionomycin] affects the expression of GPR15 mRNA (PMID 25613284)
- [Tetradecanoylphorbol Acetate co-treated with Ionomycin] results in decreased expression of GPR155 mRNA (PMID 25613284)
- [Tetradecanoylphorbol Acetate co-treated with Ionomycin] results in decreased expression of GPR158 mRNA (PMID 25613284)
- [Tetradecanoylphorbol Acetate co-treated with Ionomycin] results in increased expression of GPR160 mRNA (PMID 25613284)
- [Tetradecanoylphorbol Acetate co-treated with Ionomycin] results in increased expression of GPR171 mRNA (PMID 25613284)
- [Tetradecanoylphorbol Acetate co-treated with Ionomycin] results in increased expression of GPR18 mRNA (PMID 25613284)
- [Tetradecanoylphorbol Acetate co-treated with Ionomycin] results in increased expression of GPR180 mRNA (PMID 25613284)
- [Tetradecanoylphorbol Acetate co-treated with Ionomycin] results in increased expression of GPR183 mRNA (PMID 25613284)
- [Tetradecanoylphorbol Acetate co-treated with Ionomycin] affects the expression of GPR19 mRNA (PMID 25613284)
- [Tetradecanoylphorbol Acetate co-treated with Ionomycin] results in decreased expression of GPR65 mRNA (PMID 25613284)
- [Tetradecanoylphorbol Acetate co-treated with Ionomycin] results in decreased expression of GPR68 mRNA (PMID 25613284)
- [Tetradecanoylphorbol Acetate co-treated with Ionomycin] results in decreased expression of GPRASP1 mRNA (PMID 25613284)
- [Tetradecanoylphorbol Acetate co-treated with Ionomycin] results in decreased expression of GPRASP2 mRNA (PMID 25613284)
- [Tetradecanoylphorbol Acetate co-treated with Ionomycin] results in increased expression of GPRC5A mRNA (PMID 25613284)
- [Tetradecanoylphorbol Acetate co-treated with Ionomycin] results in decreased expression of GPSM3 mRNA (PMID 25613284)
- [Tetradecanoylphorbol Acetate co-treated with Ionomycin] results in decreased expression of GPX8 mRNA (PMID 25613284)
- [Tetradecanoylphorbol Acetate co-treated with Ionomycin] results in decreased expression of GRAMD1A mRNA (PMID 25613284)
- [Tetradecanoylphorbol Acetate co-treated with Ionomycin] affects the expression of GRAMD1B mRNA (PMID 25613284)
- [Tetradecanoylphorbol Acetate co-treated with Ionomycin] results in decreased expression of GRAMD4 mRNA (PMID 25613284)
- [Tetradecanoylphorbol Acetate co-treated with Ionomycin] results in increased expression of GRB10 mRNA (PMID 25613284)
- [Tetradecanoylphorbol Acetate co-treated with Ionomycin] results in decreased expression of GRB2 mRNA (PMID 25613284)
- [Tetradecanoylphorbol Acetate co-treated with Ionomycin] results in decreased expression of GRB7 mRNA (PMID 25613284)
- [Tetradecanoylphorbol Acetate co-treated with Ionomycin] results in decreased expression of GRINA mRNA (PMID 25613284)
- [Tetradecanoylphorbol Acetate co-treated with Ionomycin] results in decreased expression of GRK3 mRNA (PMID 25613284)
- [Tetradecanoylphorbol Acetate co-treated with Ionomycin] results in increased expression of GRK4 mRNA (PMID 25613284)
- [Tetradecanoylphorbol Acetate co-treated with Ionomycin] results in decreased expression of GRK6 mRNA (PMID 25613284)
- [Tetradecanoylphorbol Acetate co-treated with Ionomycin] results in decreased expression of GRN mRNA (PMID 25613284)
- [Tetradecanoylphorbol Acetate co-treated with Ionomycin] results in increased expression of GRSF1 mRNA (PMID 25613284)
- [Tetradecanoylphorbol Acetate co-treated with Ionomycin] results in increased expression of GRWD1 mRNA (PMID 25613284)
- [Tetradecanoylphorbol Acetate co-treated with Ionomycin] results in decreased expression of GSAP mRNA (PMID 25613284)
- [Tetradecanoylphorbol Acetate co-treated with Ionomycin] results in decreased expression of GSDMD mRNA (PMID 25613284)
- [Tetradecanoylphorbol Acetate co-treated with Ionomycin] results in increased expression of GSDME mRNA (PMID 25613284)
- [Tetradecanoylphorbol Acetate co-treated with Ionomycin] results in decreased expression of GSE1 mRNA (PMID 25613284)
- [Tetradecanoylphorbol Acetate co-treated with Ionomycin] results in decreased expression of GSN mRNA (PMID 25613284)
- [Tetradecanoylphorbol Acetate co-treated with Ionomycin] results in increased expression of GSPT1 mRNA (PMID 25613284)
- [Tetradecanoylphorbol Acetate co-treated with Ionomycin] results in decreased expression of GSR mRNA (PMID 25613284)
- [Tetradecanoylphorbol Acetate co-treated with Ionomycin] results in decreased expression of GSS mRNA (PMID 25613284)
- [Tetradecanoylphorbol Acetate co-treated with Ionomycin] results in increased expression of GSTM3 mRNA (PMID 25613284)
- [Tetradecanoylphorbol Acetate co-treated with Ionomycin] results in decreased expression of GSTP1 mRNA (PMID 25613284)
- [Tetradecanoylphorbol Acetate co-treated with Ionomycin] results in increased expression of GTF2E2 mRNA (PMID 25613284)
- [Tetradecanoylphorbol Acetate co-treated with Ionomycin] results in increased expression of GTF2F1 mRNA (PMID 25613284)
- [Tetradecanoylphorbol Acetate co-treated with Ionomycin] results in increased expression of GTF2F2 mRNA (PMID 25613284)
- [Tetradecanoylphorbol Acetate co-treated with Ionomycin] affects the expression of GTF2H5 mRNA (PMID 25613284)
- [Tetradecanoylphorbol Acetate co-treated with Ionomycin] results in decreased expression of GTF2I mRNA (PMID 25613284)
- [Tetradecanoylphorbol Acetate co-treated with Ionomycin] results in decreased expression of GTF3C2 mRNA (PMID 25613284)
- [Tetradecanoylphorbol Acetate co-treated with Ionomycin] results in increased expression of GTF3C4 mRNA (PMID 25613284)
- [Tetradecanoylphorbol Acetate co-treated with Ionomycin] results in decreased expression of GTPBP2 mRNA (PMID 25613284)
- [Tetradecanoylphorbol Acetate co-treated with Ionomycin] results in increased expression of GTPBP4 mRNA (PMID 25613284)
- [Tetradecanoylphorbol Acetate co-treated with Ionomycin] results in increased expression of GTPBP6 mRNA (PMID 25613284)
- [Tetradecanoylphorbol Acetate co-treated with Ionomycin] results in increased expression of GTPBP8 mRNA (PMID 25613284)
- [Tetradecanoylphorbol Acetate co-treated with Ionomycin] results in increased expression of GTSE1 mRNA (PMID 25613284)
- [Tetradecanoylphorbol Acetate co-treated with Ionomycin] results in decreased expression of GUCA2A mRNA (PMID 25613284)
- [Tetradecanoylphorbol Acetate co-treated with Ionomycin] results in decreased expression of GUCD1 mRNA (PMID 25613284)
- [Tetradecanoylphorbol Acetate co-treated with Ionomycin] results in decreased expression of GUCY1A1 mRNA (PMID 25613284)
- [Tetradecanoylphorbol Acetate co-treated with Ionomycin] results in increased expression of GUCY1B1 mRNA (PMID 25613284)
- [Tetradecanoylphorbol Acetate co-treated with Ionomycin] results in increased expression of GUF1 mRNA (PMID 25613284)
- [Tetradecanoylphorbol Acetate co-treated with Ionomycin] results in decreased expression of GUSB mRNA (PMID 25613284)
- [Tetradecanoylphorbol Acetate co-treated with Ionomycin] results in decreased expression of GYPC mRNA (PMID 25613284)
- [Tetradecanoylphorbol Acetate co-treated with Ionomycin] results in decreased expression of GYS1 mRNA (PMID 25613284)
- [Tetradecanoylphorbol Acetate co-treated with Ionomycin] results in increased expression of GZMH mRNA (PMID 25613284)
- [Tetradecanoylphorbol Acetate co-treated with Ionomycin] results in decreased expression of H2AZ2 mRNA (PMID 25613284)
- [Tetradecanoylphorbol Acetate co-treated with Ionomycin] results in decreased expression of H3F3A mRNA (PMID 25613284)
- [Tetradecanoylphorbol Acetate co-treated with Ionomycin] results in decreased expression of HAAO mRNA (PMID 25613284)
- [Tetradecanoylphorbol Acetate co-treated with Ionomycin] results in increased expression of HACD3 mRNA (PMID 25613284)
- [Tetradecanoylphorbol Acetate co-treated with Ionomycin] results in increased expression of HACL1 mRNA (PMID 25613284)
- [Tetradecanoylphorbol Acetate co-treated with Ionomycin] results in increased expression of HAS2 mRNA (PMID 25613284)
- [Tetradecanoylphorbol Acetate co-treated with Ionomycin] affects the expression of HASPIN mRNA (PMID 25613284)
- [Tetradecanoylphorbol Acetate co-treated with Ionomycin] results in increased expression of HAT1 mRNA (PMID 25613284)
- [Tetradecanoylphorbol Acetate co-treated with Ionomycin] affects the expression of HAUS1 mRNA (PMID 25613284)
- [Tetradecanoylphorbol Acetate co-treated with Ionomycin] results in increased expression of HAUS2 mRNA (PMID 25613284)
- [Tetradecanoylphorbol Acetate co-treated with Ionomycin] results in increased expression of HAUS4 mRNA (PMID 25613284)
- [Tetradecanoylphorbol Acetate co-treated with Ionomycin] results in increased expression of HAUS5 mRNA (PMID 25613284)
- [Tetradecanoylphorbol Acetate co-treated with Ionomycin] results in increased expression of HAUS6 mRNA (PMID 25613284)
- [Tetradecanoylphorbol Acetate co-treated with Ionomycin] results in increased expression of HAUS8 mRNA (PMID 25613284)
- [Tetradecanoylphorbol Acetate co-treated with Ionomycin] results in increased expression of HBEGF mRNA (PMID 25613284)
- [Tetradecanoylphorbol Acetate co-treated with Ionomycin] results in decreased expression of HBP1 mRNA (PMID 25613284)
- [Tetradecanoylphorbol Acetate co-treated with Ionomycin] results in increased expression of HCFC1 mRNA (PMID 25613284)
- [Tetradecanoylphorbol Acetate co-treated with Ionomycin] results in increased expression of HCFC1R1 mRNA (PMID 25613284)
- [Tetradecanoylphorbol Acetate co-treated with Ionomycin] results in decreased expression of HCK mRNA (PMID 25613284)
- [Tetradecanoylphorbol Acetate co-treated with Ionomycin] results in decreased expression of HCLS1 mRNA (PMID 25613284)
- [Tetradecanoylphorbol Acetate co-treated with Ionomycin] results in decreased expression of HCST mRNA (PMID 25613284)
- [Tetradecanoylphorbol Acetate co-treated with Ionomycin] results in decreased expression of HDAC6 mRNA (PMID 25613284)
- [Tetradecanoylphorbol Acetate co-treated with Ionomycin] results in increased expression of HDAC6 mRNA (PMID 25613284)
- [Tetradecanoylphorbol Acetate co-treated with Ionomycin] results in decreased expression of HDAC8 mRNA (PMID 25613284)
- [Tetradecanoylphorbol Acetate co-treated with Ionomycin] results in increased expression of HDC mRNA (PMID 25613284)
- [Tetradecanoylphorbol Acetate co-treated with Ionomycin] results in increased expression of HDDC2 mRNA (PMID 25613284)
- [Tetradecanoylphorbol Acetate co-treated with Ionomycin] results in decreased expression of HDDC3 mRNA (PMID 25613284)
- [Tetradecanoylphorbol Acetate co-treated with Ionomycin] results in decreased expression of HDGF mRNA (PMID 25613284)
- [Tetradecanoylphorbol Acetate co-treated with Ionomycin] results in decreased expression of HDHD5 mRNA (PMID 25613284)
- [Tetradecanoylphorbol Acetate co-treated with Ionomycin] results in increased expression of HDLBP mRNA (PMID 25613284)
- [Tetradecanoylphorbol Acetate co-treated with Ionomycin] results in increased expression of HEATR1 mRNA (PMID 25613284)
- [Tetradecanoylphorbol Acetate co-treated with Ionomycin] results in increased expression of HEATR3 mRNA (PMID 25613284)
- [Tetradecanoylphorbol Acetate co-treated with Ionomycin] results in decreased expression of HEATR5B mRNA (PMID 25613284)
- [Tetradecanoylphorbol Acetate co-treated with Ionomycin] results in increased expression of HEATR9 mRNA (PMID 25613284)
- [Tetradecanoylphorbol Acetate co-treated with Ionomycin] results in decreased expression of HECA mRNA (PMID 25613284)
- [Tetradecanoylphorbol Acetate co-treated with Ionomycin] results in increased expression of HECTD2 mRNA (PMID 25613284)
- [Tetradecanoylphorbol Acetate co-treated with Ionomycin] results in decreased expression of HECTD3 mRNA (PMID 25613284)
- [Tetradecanoylphorbol Acetate co-treated with Ionomycin] results in increased expression of HEG1 mRNA (PMID 25613284)
- [Tetradecanoylphorbol Acetate co-treated with Ionomycin] affects the expression of HELLS mRNA (PMID 25613284)
- [Tetradecanoylphorbol Acetate co-treated with Ionomycin] results in decreased expression of HELQ mRNA (PMID 25613284)
- [Tetradecanoylphorbol Acetate co-treated with Ionomycin] results in decreased expression of HEMK1 mRNA (PMID 25613284)
- [Tetradecanoylphorbol Acetate co-treated with Ionomycin] results in increased expression of HEMK2 mRNA (PMID 25613284)
- [Tetradecanoylphorbol Acetate co-treated with Ionomycin] results in decreased expression of HENMT1 mRNA (PMID 25613284)
- [Tetradecanoylphorbol Acetate co-treated with Ionomycin] results in decreased expression of HERC1 mRNA (PMID 25613284)
- [Tetradecanoylphorbol Acetate co-treated with Ionomycin] results in decreased expression of HERC5 mRNA (PMID 25613284)
- [Tetradecanoylphorbol Acetate co-treated with Ionomycin] results in decreased expression of HERPUD1 mRNA (PMID 25613284)
- [Tetradecanoylphorbol Acetate co-treated with Ionomycin] results in decreased expression of HERPUD2 mRNA (PMID 25613284)
- [Tetradecanoylphorbol Acetate co-treated with Ionomycin] affects the expression of HES1 mRNA (PMID 25613284)
- [Tetradecanoylphorbol Acetate co-treated with Ionomycin] results in decreased expression of HESX1 mRNA (PMID 25613284)
- [Tetradecanoylphorbol Acetate co-treated with Ionomycin] results in decreased expression of HEXA mRNA (PMID 25613284)
- [Tetradecanoylphorbol Acetate co-treated with Ionomycin] results in decreased expression of HEXB mRNA (PMID 25613284)
- [Tetradecanoylphorbol Acetate co-treated with Ionomycin] results in decreased expression of HEXIM2 mRNA (PMID 25613284)
- [Tetradecanoylphorbol Acetate co-treated with Ionomycin] results in decreased expression of HHEX mRNA (PMID 25613284)
- [Tetradecanoylphorbol Acetate co-treated with Ionomycin] results in decreased expression of HIBADH mRNA (PMID 25613284)
- [Tetradecanoylphorbol Acetate co-treated with Ionomycin] results in increased expression of HIGD1A mRNA (PMID 25613284)
- [Tetradecanoylphorbol Acetate co-treated with Ionomycin] results in increased expression of HILPDA mRNA (PMID 25613284)
- [Tetradecanoylphorbol Acetate co-treated with Ionomycin] results in increased expression of HINT1 mRNA (PMID 25613284)
- [Tetradecanoylphorbol Acetate co-treated with Ionomycin] results in decreased expression of HINT3 mRNA (PMID 25613284)
- [Tetradecanoylphorbol Acetate co-treated with Ionomycin] results in decreased expression of HIP1R mRNA (PMID 25613284)
- [Tetradecanoylphorbol Acetate co-treated with Ionomycin] results in decreased expression of HIPK3 mRNA (PMID 25613284)
- [Tetradecanoylphorbol Acetate co-treated with Ionomycin] results in increased expression of HIVEP1 mRNA (PMID 25613284)
- [Tetradecanoylphorbol Acetate co-treated with Ionomycin] results in increased expression of HIVEP2 mRNA (PMID 25613284)
- [Tetradecanoylphorbol Acetate co-treated with Ionomycin] results in increased expression of HIVEP3 mRNA (PMID 25613284)
- [Tetradecanoylphorbol Acetate co-treated with Ionomycin] affects the expression of HJURP mRNA (PMID 25613284)
- [Tetradecanoylphorbol Acetate co-treated with Ionomycin] results in decreased expression of HK2 mRNA (PMID 25613284)
- [Tetradecanoylphorbol Acetate co-treated with Ionomycin] results in decreased expression of HK3 mRNA (PMID 25613284)
- [Tetradecanoylphorbol Acetate co-treated with Ionomycin] results in decreased expression of HLTF mRNA (PMID 25613284)
- [Tetradecanoylphorbol Acetate co-treated with Ionomycin] affects the expression of HLX mRNA (PMID 25613284)
- [Tetradecanoylphorbol Acetate co-treated with Ionomycin] results in decreased expression of HM13 mRNA (PMID 25613284)
- [Tetradecanoylphorbol Acetate co-treated with Ionomycin] results in increased expression of HMBS mRNA (PMID 25613284)
- [Tetradecanoylphorbol Acetate co-treated with Ionomycin] results in increased expression of HMGA2 mRNA (PMID 25613284)
- [Tetradecanoylphorbol Acetate co-treated with Ionomycin] results in decreased expression of HMGB1 mRNA (PMID 25613284)
- [Tetradecanoylphorbol Acetate co-treated with Ionomycin] affects the expression of HMGB2 mRNA (PMID 25613284)
- [Tetradecanoylphorbol Acetate co-treated with Ionomycin] results in increased expression of HMGB3 mRNA (PMID 25613284)
- [Tetradecanoylphorbol Acetate co-treated with Ionomycin] results in decreased expression of HMGCL mRNA (PMID 25613284)
- [Tetradecanoylphorbol Acetate co-treated with Ionomycin] results in increased expression of HMGCR mRNA (PMID 25613284)
- [Tetradecanoylphorbol Acetate co-treated with Ionomycin] results in increased expression of HMGCS1 mRNA (PMID 25613284)
- [Tetradecanoylphorbol Acetate co-treated with Ionomycin] affects the expression of HMGN2 mRNA (PMID 25613284)
- [Tetradecanoylphorbol Acetate co-treated with Ionomycin] results in decreased expression of HMGN3 mRNA (PMID 25613284)
- [Tetradecanoylphorbol Acetate co-treated with Ionomycin] results in decreased expression of HMGN5 mRNA (PMID 25613284)
- [Tetradecanoylphorbol Acetate co-treated with Ionomycin] affects the expression of HMOX1 mRNA (PMID 25613284)
- [Tetradecanoylphorbol Acetate co-treated with Ionomycin] results in decreased expression of HNMT mRNA (PMID 25613284)
- [Tetradecanoylphorbol Acetate co-treated with Ionomycin] results in decreased expression of HNRNPA2B1 mRNA (PMID 25613284)
- [Tetradecanoylphorbol Acetate co-treated with Ionomycin] results in increased expression of HNRNPAB mRNA (PMID 25613284)
- [Tetradecanoylphorbol Acetate co-treated with Ionomycin] results in increased expression of HNRNPDL mRNA (PMID 25613284)
- [Tetradecanoylphorbol Acetate co-treated with Ionomycin] results in increased expression of HNRNPF mRNA (PMID 25613284)
- [Tetradecanoylphorbol Acetate co-treated with Ionomycin] results in increased expression of HNRNPK mRNA (PMID 25613284)
- [Tetradecanoylphorbol Acetate co-treated with Ionomycin] results in decreased expression of HNRNPLL mRNA (PMID 25613284)
- [Tetradecanoylphorbol Acetate co-treated with Ionomycin] results in increased expression of HNRNPU mRNA (PMID 25613284)
- [Tetradecanoylphorbol Acetate co-treated with Ionomycin] results in decreased expression of HNRNPUL1 mRNA (PMID 25613284)
- [Tetradecanoylphorbol Acetate co-treated with Ionomycin] results in increased expression of HOMER1 mRNA (PMID 25613284)
- [Tetradecanoylphorbol Acetate co-treated with Ionomycin] results in decreased expression of HOXD1 mRNA (PMID 25613284)
- [Tetradecanoylphorbol Acetate co-treated with Ionomycin] results in decreased expression of HP mRNA (PMID 25613284)
- [Tetradecanoylphorbol Acetate co-treated with Ionomycin] results in increased expression of HPDL mRNA (PMID 25613284)
- [Tetradecanoylphorbol Acetate co-treated with Ionomycin] results in increased expression of HPRT1 mRNA (PMID 25613284)
- [Tetradecanoylphorbol Acetate co-treated with Ionomycin] results in decreased expression of HPS3 mRNA (PMID 25613284)
- [Tetradecanoylphorbol Acetate co-treated with Ionomycin] results in decreased expression of HPS5 mRNA (PMID 25613284)
- [Tetradecanoylphorbol Acetate co-treated with Ionomycin] results in decreased expression of HPSE mRNA (PMID 25613284)
- [Tetradecanoylphorbol Acetate co-treated with Ionomycin] results in increased expression of HRH3 mRNA (PMID 25613284)
- [Tetradecanoylphorbol Acetate co-treated with Ionomycin] results in decreased expression of HS3ST1 mRNA (PMID 25613284)
- [Tetradecanoylphorbol Acetate co-treated with Ionomycin] results in increased expression of HSD17B10 mRNA (PMID 25613284)
- [Tetradecanoylphorbol Acetate co-treated with Ionomycin] results in increased expression of HSD17B12 mRNA (PMID 25613284)
- [Tetradecanoylphorbol Acetate co-treated with Ionomycin] results in increased expression of HSF1 mRNA (PMID 25613284)
- [Tetradecanoylphorbol Acetate co-treated with Ionomycin] results in increased expression of HSP90AA1 mRNA (PMID 25613284)
- [Tetradecanoylphorbol Acetate co-treated with Ionomycin] results in increased expression of HSP90AB1 mRNA (PMID 25613284)
- [Tetradecanoylphorbol Acetate co-treated with Ionomycin] results in increased expression of HSPA14 mRNA (PMID 25613284)
- [Tetradecanoylphorbol Acetate co-treated with Ionomycin] results in increased expression of HSPA4 mRNA (PMID 25613284)
- [Tetradecanoylphorbol Acetate co-treated with Ionomycin] results in increased expression of HSPA5 mRNA (PMID 25613284)
- [Tetradecanoylphorbol Acetate co-treated with Ionomycin] results in increased expression of HSPA8 mRNA (PMID 25613284)
- [Tetradecanoylphorbol Acetate co-treated with Ionomycin] results in increased expression of HSPA9 mRNA (PMID 25613284)
- [Tetradecanoylphorbol Acetate co-treated with Ionomycin] results in decreased expression of HSPB2 mRNA (PMID 25613284)
- [Tetradecanoylphorbol Acetate co-treated with Ionomycin] results in decreased expression of HSPBAP1 mRNA (PMID 25613284)
- [Tetradecanoylphorbol Acetate co-treated with Ionomycin] results in increased expression of HSPD1 mRNA (PMID 25613284)
- [Tetradecanoylphorbol Acetate co-treated with Ionomycin] results in increased expression of HSPH1 mRNA (PMID 25613284)
- [Tetradecanoylphorbol Acetate co-treated with Ionomycin] results in decreased expression of HTATIP2 mRNA (PMID 25613284)
- [Tetradecanoylphorbol Acetate co-treated with Ionomycin] results in increased expression of HTR2B mRNA (PMID 25613284)
